Pathway figure: Depiction of how MEHHs phenolic acids regulate the insulin pathway
Paper: Research Progress on the Mechanism for Improving Glucose and Lipid Metabolism Disorders Using Phenolic Acid Components from Medicinal and Edible Homologous Plants. Miao Sun, et al. Molecules. 2024 Oct;29(20). PMC11510019, F4
Automatic matches of the figure's words to Homo sapiens gene names (unchecked): CGA, IRS2, IRS1

Caption: Depiction of how MEHHs phenolic acids regulate the insulin pathway. The arrow (→) indicates enhancement. The insulin signaling pathway plays a crucial role in regulating glucose and lipid metabolism within the body. MEHHs’ phenolic acids lower blood sugar levels by enhancing pancreatic β-cell secretion and promoting glucose uptake, glycogen synthesis, fatty acid synthesis, and storage. In the liver, muscle, and adipose tissue, these phenolic acids facilitate glucose utilization and glycogen synthesis through the activation of specific signal transduction pathways, such as the PI3K-Akt pathway, while concurrently inhibiting gluconeogenesis
